Pathway: L-lysine biosynthesis via DAP pathway
Organism: Vesicomyosocius okutanii subsp. Calyptogena okutanii (strain HA)

Class: Amino-acid biosynthesis

Sub-pathway: LL-2,6-diaminopimelate from (S)-tetrahydrodipicolinate (succinylase route)
Step 3 of 3: Succinyl-diaminopimelate desuccinylase, gene dapE (COSY_0260), UniProt A5CXE9, EC 3.5.1.18
  N-succinyl-(2S,6S)-2,6-diaminopimelate + H2O = (2S,6S)-2,6-diaminopimelate + succinate [RHEA:22608]
  Cofactors: Zn(2+), Co(2+)
  Evidence for the pathway: by sequence model

Sub-pathway: DL-2,6-diaminopimelate from LL-2,6-diaminopimelate
Step 1 of 1: Diaminopimelate epimerase, gene dapF (COSY_0505), UniProt A5CWN5, EC 5.1.1.7
  (2S,6S)-2,6-diaminopimelate = meso-2,6-diaminopimelate [RHEA:15393]
  Location: Cytoplasm
  Evidence for the pathway: by sequence model
